Coenzyme A biosynthesis in Escherichia fergusonii (strain ATCC 35469 / DSM 13698 / CCUG 18766 / IAM 14443 / JCM 21226 / LMG 7866 / NBRC 102419 / NCTC 12128 / CDC 0568-73)

Class: Cofactor biosynthesis

Sub-pathway: CoA from (R)-pantothenate
Step 1 of 5: Pantothenate kinase, gene coaA (EFER_3777), UniProt B7LUM3, EC 2.7.1.33
  (R)-pantothenate + ATP = (R)-4'-phosphopantothenate + ADP + H(+) [RHEA:16373]
  Location: Cytoplasm
  Evidence for the pathway: by sequence model
Step 4 of 5: Phosphopantetheine adenylyltransferase, gene coaD (EFER_3925), UniProt B7LVJ5, EC 2.7.7.3
  (R)-4'-phosphopantetheine + ATP + H(+) = 3'-dephospho-CoA + diphosphate [RHEA:19801]
  Cofactors: Mg(2+)
  Location: Cytoplasm
  Evidence for the pathway: by sequence model
